Azilsartan kamedoxomil (USAN)
KEGG drug D08865
Also called: Edarbi (TN)

Properties:
* Formula: C30H23N4O8. K
* Exact mass: 606.1153
* Mol weight: 606.62

Efficacy:
* Antihypertensive, Angiotensin II receptor antagonist

Diseases:
* Hypertension

Targets:
* AGTR1

Pathways of the targets:
* Neuroactive ligand-receptor interaction (hsa04080)
* Adrenergic signaling in cardiomyocytes (hsa04261)
* Vascular smooth muscle contraction (hsa04270)
* Renin-angiotensin system (hsa04614)

Class:
* Cardiovascular agent
* DG01925  Renin-angiotensin system inhibitor
* DG01495  Angiotensin II receptor antagonist
* DG03231  Antihypertensive
* DG01495  Angiotensin II receptor antagonist

Classification:
* Anatomical Therapeutic Chemical (ATC) classification > C CARDIOVASCULAR SYSTEM > C09 AGENTS ACTING ON THE RENIN-ANGIOTENSIN SYSTEM > C09C ANGIOTENSIN II RECEPTOR BLOCKERS (ARBs), PLAIN > C09CA Angiotensin II receptor blockers (ARBs), plain > C09CA09 Azilsartan medoxomil
* USP drug classification > Cardiovascular Agents > Angiotensin II Receptor Antagonists > Azilsartan
* Drug groups > Cardiovascular agent > DG01925  Renin-angiotensin system inhibitor > DG01495  Angiotensin II receptor antagonist > DG00351  Azilsartan
* Drug groups > Cardiovascular agent > DG03231  Antihypertensive > DG01495  Angiotensin II receptor antagonist > DG00351  Azilsartan
* Drug classes > Cardiovascular agent > DG01495  Angiotensin II receptor antagonist
* Drug classes > Cardiovascular agent > DG03231  Antihypertensive
* Target-based classification of drugs > G Protein-coupled receptors > Rhodopsin family > Angiotensin > AGTR1
* New drug approvals in the USA [br08319.html] > New molecular entities and new therapeutic biological products
* New drug approvals in Europe [br08329.html] > European public assessment reports (EPAR) authorised medicine
* New drug approvals in the USA, Europe and Japan [br08328.html] > Approval dates by FDA, EMA and PMDA

Comment:
* ATC code: C09CA09
* Chemical structure group: DG00351
* Product (DG00351): D08864<JP> D08865<US>
* Product (mixture): D10589<US>

Cross-references:
* CAS: 863031-24-7
* PubChem: 96025548
* LigandBox: D08865
